RHEA:23388: hygromycin-B 7''-O-kinase

Enzyme classification: EC 2.7.1.119, hygromycin-B 7''-O-kinase
Equation: hygromycin B + ATP = 7''-O-phosphohygromycin B + ADP + H(+)
Left side:
- hygromycin B [hygromycin B(3+)]: CHEBI:57971; formula C20H40N3O13, charge 3; SMILES C[NH2+][C@H]1C[C@@H]([NH3+])[C@H](O)[C@@H](O[C@@H]2O[C@H](CO)[C@H](O)[C@@H]3O[C@]4(O[C@H]23)O[C@H](C([NH3+])CO)[C@H](O)[C@H](O)[C@H]4O)[C@@H]1O
- ATP [ATP(4−)]: CHEBI:30616; formula C10H12N5O13P3, charge -4; SMILES Nc1ncnc2c1ncn2[C@@H]1O[C@H](COP(=O)([O-])OP(=O)([O-])OP(=O)([O-])[O-])[C@@H](O)[C@H]1O
Right side:
- 7''-O-phosphohygromycin B [7''-O-phosphohygromycin B(1+)]: CHEBI:57929; formula C20H39N3O16P, charge 1; SMILES C[NH2+][C@H]1C[C@@H]([NH3+])[C@H](O)[C@@H](O[C@@H]2O[C@H](CO)[C@H](O)[C@@H]3O[C@]4(O[C@H]23)O[C@H](C([NH3+])COP(=O)([O-])[O-])[C@H](O)[C@H](O)[C@H]4O)[C@@H]1O
- ADP [ADP(3−)]: CHEBI:456216; formula C10H12N5O10P2, charge -3; SMILES Nc1ncnc2c1ncn2[C@@H]1O[C@H](COP(=O)([O-])OP(=O)([O-])[O-])[C@@H](O)[C@H]1O
- H(+) [hydron]: CHEBI:15378; formula H, charge 1; SMILES [H+]
Reaction SMILES (left to right): C[NH2+][C@H]1C[C@@H]([NH3+])[C@H](O)[C@@H](O[C@@H]2O[C@H](CO)[C@H](O)[C@@H]3O[C@]4(O[C@H]23)O[C@H](C([NH3+])CO)[C@H](O)[C@H](O)[C@H]4O)[C@@H]1O.NC1=NC=NC2=C1N=CN2[C@@H]1O[C@H](COP(=O)([O-])OP(=O)([O-])OP(=O)([O-])[O-])[C@@H](O)[C@H]1O>>C[NH2+][C@H]1C[C@@H]([NH3+])[C@H](O)[C@@H](O[C@@H]2O[C@H](CO)[C@H](O)[C@@H]3O[C@]4(O[C@H]23)O[C@H](C([NH3+])COP(=O)([O-])[O-])[C@H](O)[C@H](O)[C@H]4O)[C@@H]1O.NC1=NC=NC2=C1N=CN2[C@@H]1O[C@H](COP(=O)([O-])OP(=O)([O-])[O-])[C@@H](O)[C@H]1O.[H+]
Status: approved, chemically balanced.
Gene Ontology function: GO:0008904 hygromycin-B 7''-O-phosphotransferase activity
Cross-references: MetaCyc HYGROMYCIN-B-KINASE-RXN; KEGG R03770

Enzymes curated in Swiss-Prot (1 proteins, 1 organisms):
- Streptomyces hygroscopicus: hyg, Hygromycin-B 7''-O-kinase (P09979)

Literature: PMID:3026811
